TEX11: innate immunity interactions
Curated in InnateDB. Organism: Homo sapiens.

- LIN37 interacts with TEX11 (physical association). pull down, T cell, embryonic kidney cell line, PMID 16189514
- MEF2BNB-MEF2B interacts with TEX11 (physical association). pull down, T cell, embryonic kidney cell line, PMID 16189514
- STMN2 interacts with TEX11 (physical association). pull down, T cell, embryonic kidney cell line, PMID 16189514; affinity chromatography technology, PMID 16189514